mmu-miR-93-5p
Vesicular stomatitis Indiana virus, miRTarBase

Content: experimentally tested microRNA to target interactions; genes are those of the organism named

Repressed targets with strong evidence (1):
- VSIVgp2 (NS protein;protein C'): Luciferase reporter assay (site CTGGCAGAGTGCACATTTG); PMID 17613256
